Relations of Homo sapiens YWHAZ in PhosphoSitePlus, through Pathway Commons

YWHAZ has its phosphorylation controlled by AKT1 [PMID 11956222, 12042314, 12861023, 16376338, 18559254, 19451227 and 5 more]; BCR [PMID 9360956, 14613942, 15119949, 16045749, 18452278, 18559254 and 11 more]; CSNK1A1 [PMID 9360956, 14613942, 15119949, 16045749, 18452278, 18559254 and 11 more]; MAPK8 [PMID 15071501, 16009721, 16200196, 18510355, 18559254, 20058876 and 4 more]; MAPKAPK2 [PMID 11956222, 12042314, 12861023, 16376338, 18559254, 19451227 and 5 more]; PIM1 [PMID 23911959, 25850435, 27251275, 34697370]; PRKACA [PMID 11956222, 12042314, 12861023, 16376338, 18559254, 19451227 and 5 more].
YWHAZ has its state changed by AKT1 [PMID 11956222, 12042314, 12861023, 12919677, 16376338, 18559254 and 6 more]; CSNK1A1 [PMID 9360956, 11980723, 14613942, 15119949, 16045749, 18452278 and 12 more]; PRKACA [PMID 10949026, 11956222, 12042314, 12861023, 16376338, 18559254 and 6 more].